A KEGG ortholog group

Diseases:
  Spermatogenic failure (H01282)

Functional classification:
  KEGG Orthology (KO) > Brite Hierarchies > Protein families: signaling and cellular processes > Cilium and associated proteins
  Cilium and associated proteins > Motile cilia and associated proteins > Calmodulin-spoke complex

Name of this ortholog: cilia- and flagella-associated protein 251
KEGG ortholog K24228
Symbol: WDR66, CFAP251

Genes in model organisms:
  Homo sapiens (human): CFAP251
  Mus musculus (house mouse): Cfap251
  Rattus norvegicus (rat): Cfap251
  Danio rerio (zebrafish): cfap251

References:
  Auguste Y et al. Loss of Calmodulin- and Radial-Spoke-Associated Complex Protein CFAP251 Leads to Immotile Spermatozoa Lacking Mitochondria and Infertility in Men. Am J Hum Genet 103:413-420 (2018) PMID:30122541
